Watasenia luciferin (cpd01854) in ModelSEED biochemistry

formula C26H19N3O9S2, charge -2, mass 581.0; SMILES O=S(=O)([O-])Oc1ccc(Cc2nc3c(Cc4ccccc4)nc(-c4ccc(OS(=O)(=O)[O-])cc4)cn3c2O)cc1; InChIKey GSJKXEVHBLYJBD-UHFFFAOYSA-L

Synonyms: 4-{8-benzyl-3-oxo-2-[4-(sulfonatooxy)benzyl]-3,7-dihydroimidazo[1,2-a]pyrazin-6-yl}phenyl sulfate; Watasenia luciferin dianion; [4-[[8-benzyl-3-oxo-6-(4-sulfooxyphenyl)-7H-imidazo[1,2-a]pyrazin-2-yl]methyl]phenyl] hydrogen sulfate; alpha-luciferin; coelenterazine disulfonate

KEGG C02894; MetaCyc LUCIFERIN; ChEBI 58229

Consumed in:
- O2 + Watasenia luciferin <=> CO2 + Oxidized Watasenia luciferin + hn (rxn06579, EC 1.13.12.8)
- H2O + ATP + O2 + Watasenia luciferin <=> CO2 + PPi + AMP + H+ + hn (rxn43875, EC 1.13.12.8)
- ATP + Watasenia luciferin => PPi + adenylylcoelenterazine disulfonate (rxn45913)
- O2 + Watasenia luciferin <=> CO2 + Oxidized Watasenia luciferin + Sulfur-Acceptors (rxn49183)